# Sulopenem (USAN/INN)
KEGG drug D05969

Properties
* Formula: C12H15NO5S3
* Exact mass: 349.0112
* Mol weight: 349.45

Efficacy
* Antibacterial, Cell wall biosynthesis inhibitor

Targets
* penicillin binding protein

Pathways of the targets
* Peptidoglycan biosynthesis (ko00550)

Class
* Antibacterial
* DG01710  beta-Lactam antibiotic
* DG01713  Penicillin skeleton group
* DG01486  Penem

Classification
* Drug groups > Antibacterial > DG01710  beta-Lactam antibiotic > DG01713  Penicillin skeleton group > DG01486  Penem > DG01213  Sulopenem
* Antimicrobials > Antibacterials > Cell wall biosynthesis inhibitor, beta-lactam > Other cephalosporin

Comment
* Penems
* Chemical structure group: DG01213

Cross-references
* CAS: 120788-07-0
* PubChem: 47207627
* ChEBI: 201412
* LigandBox: D05969
* J-GLOBAL: J407.829B
